Pathway figure: Potential mechanisms of microbial interference in UV-induced immune suppression
Paper: The Skin Microbiome: Is It Affected by UV-induced Immune Suppression?. VijayKumar Patra, et al. Front Microbiol. 2016;7:1235. PMC4979252, F2
Automatic matches of the figure's words to Homo sapiens gene names (unchecked): NELFCD, IL1B, LTA, CD36, IL1A

Caption: Potential mechanisms of microbial interference in UV-induced immune suppression. Microbiome, consisting of bacteria, fungi, viruses, archaea, and mites, covers the skin surface as well as colonizes in appendages and glands. This cutaneous microbiome encounters similar UV-R as skin cells do. UV-R could directly alter the microbial communities on the skin, by producing microbial photoproducts such as pyrimidine dimers and/or 6-4 photoproducts, leading to microbial killing. At sub toxic levels, UVR may initiate a pathogen/damage-associated molecular pattern (PAMP/DAMP) response. Such a response may result in the expression of various microbial signals such as oleic acid, LPS and/or porphyrins, affecting the overall immune signaling cascade, leading to inflammation, and altered immune response. Microbial metabolites can also exert an effect on dendritic cells which can recognize or can be involved in direct capture of microbes. Moreover, microorganisms can produce natural AMPs directly or can control AMP production by keratinocytes and their production can be increased by exposure to UV-R. UVR-induced cis-UCA could not only contribute to induction of altered immune response but also indirectly change the microbial load, by affecting the microenvironment through yet unknown pathways. In addition, the microbiome can also induce complement and IL-1 set under stress by UV-R and together with directly induced microbial signals influence the skin immunity by induction of various cytokines such as that of Th17 pathway. Said so, keratinocyte effector function could be influenced by production of IL-17, leading in circle to altered AMP production, and release, in turn affecting the microbiome.
